# Practolol
KEGG compound C11696

Properties
  Formula: C14H22N2O3
  Exact mass: 266.1630
  Mol weight: 266.34

Comment
  Same as: D05587

Cross-references
  CAS: 6673-35-4
  PubChem: 13861
  ChEBI: 258351
  J-GLOBAL: J8.428J
